Propane synthesis derived from a fermentative butanol pathway is enabled by metabolic engineering
A microbial platform for renewable propane synthesis based on a fermentative butanol pathway. Navya Menon, et al. Biotechnol Biofuels. 2015;8:61. PMC4392459, Graphical abstract

Text mining of the figure suggests these Homo sapiens genes: AHR, HBD, CALR, ADO, TECR
